# SMARCC2
Type: protein
Organism: Homo sapiens
Identifier: Q8TAQ2
Protein name: SWI/SNF complex subunit SMARCC2

Curated causal relations that act on it:
1. SMARCA2 (SWI/SNF-related matrix-associated actin-dependent regulator of chromatin subfamily A member 2) up-regulates SMARCC2 by binding.
  Evidence (PMID 10078207; Homo sapiens): The remodeling activity of brg1 and hbrm is stimulated by baf170/baf155 and is further stimulated when ini1 is added.
2. SMARCA4 (SWI/SNF-related matrix-associated actin-dependent regulator of chromatin subfamily A member 4) up-regulates SMARCC2 by binding.
  Evidence (PMID 10078207; Homo sapiens): The remodeling activity of brg1 and hbrm is stimulated by baf170/baf155 and is further stimulated when ini1 is added.